Organism: Burkholderia glumae BGR1
Source: RegPrecise 3
Regulator type: Transcription factor
Regulation mode: activator
Size: 2 genes in 1 operons
Method: comparative genomics reconstruction; positions are relative to the first gene's start codon

Regulated operons:
- merC-merA. Site: ACTCCGTAGTCGACTACGGAAG at -152 (score 6). Genes: merC (bglu_2p0790): Mercury uptake inner membane protein; merA (bglu_2p0780): Mercuric ion reductase (EC 1.16.1.1).

Regulon: MerR regulon
Biological process: Mercury resistance
Effector: Mercury ion, (Hg2+)
Regulator family: MerR
Regulator locus tag: bglu_2p0800
Regulog: MerR - Burkholderia
